Canonical MC1R signaling pathway
PPAR-γ in Melanoma and Immune Cells: Insights into Disease Pathogenesis and Therapeutic Implications. Vladimir Sobolev, et al. Cells. 2025 Apr;14(7). PMC11989151, F9

The canonical MC1R signaling pathway. The melanocortin-1 receptor (MC1R), a G-protein-coupled receptor, plays a crucial role in regulating melanogenesis in human skin. Upon binding to its ligands, α-melanocyte-stimulating hormone (α-MSH) or adrenocorticotropic hormone (ACTH), MC1R activates two primary downstream signaling pathways. The cAMP-dependent pathway (left) involves the phosphorylation and activation of CREB and PGC1α. The latter is a coactivator of PPAR-γ. The activation of the canonical MC1R signaling pathway transcriptionally regulates the genes involved in melanogenesis, including TYR, TRP1, TRP2, PMEL, and MITF. Moreover, MC1R activates the MAPK/ERK signaling pathway (right), which leads to phosphorylation of PPAR-γ by ERK (specifically, ERK2) and the following decrease in the expression of PPAR-γ-dependent genes. It also promotes cell cycle progression from the G0 to G1 phase. In addition, the MC1R signaling pathway promotes the terminal differentiation of melanocytes. The coordinated activation of these pathways enables MC1R to regulate melanin production and cell proliferation in melanocytes. In contrast, agonists of PPAR-γ prevent the transition of cells from the G1 to GS phase, causing a cell cycle arrest

Automatic matches of the figure's words to Homo sapiens gene names (unchecked): RXRA, MC1R, SRC
